Kinetic measurements of one enzymatic reaction
Bacillus badius: phenylalanine dehydrogenase (EC 1.4.1.20), pdh (Q59224). Source: Single amino acid substitution in Bacillus sphaericus phenylalanine dehydrogenase dramatically increases its discrimination between phenylalanine and tyrosine substrates (PMID 12234181).
  forward direction; rate law Michaelis-Menten; recombinant; pH 10.4, 25 °C; Km(L-Tyrosine) 0.0086 ± 0.00078 M, kcat/Km(L-Tyrosine) 3900 M^-1 s^-1, concentration(NAD+) 0.0025 M, kcat 34 ± 1.6 s^-1
Bacillus badius: phenylalanine dehydrogenase (EC 1.4.1.20), pdh (Q59224). Source: Discrimination of aliphatic substrates by a single amino acid substitution in Bacillus badius and Bacillus sphaericus phenylalanine dehydrogenases (PMID 19270409).
  forward direction; recombinant; 25 °C; concentration(NAD+) 0.0025 M, kcat 34 s^-1, kcat/Km(L-Tyrosine) 3900 M^-1 s^-1, Km(L-Tyrosine) 0.0086 M
Bacillus badius: phenylalanine dehydrogenase (EC 1.4.1.20), pdh (Q59224). Source: Increase of Bacillus badius Phenylalanine dehydrogenase specificity towards phenylalanine substrate by site- directed mutagenesis (PMID 29051071).
  forward direction; rate law Michaelis-Menten; recombinant; 25 °C; concentration(NAD+) 0.0025 M, kcat 58 s^-1, kcat/Km(L-Tyrosine) 6700 M^-1 s^-1, Km(L-Tyrosine) 0.0086 M
  forward direction
Lysinibacillus sphaericus: phenylalanine dehydrogenase (EC 1.4.1.20), pdh (P23307). Source: Single amino acid substitution in Bacillus sphaericus phenylalanine dehydrogenase dramatically increases its discrimination between phenylalanine and tyrosine substrates (PMID 12234181).
  forward direction; rate law Michaelis-Menten; recombinant; pH 10.4, 25 °C; Km(L-Tyrosine) 0.0013 ± 0.0001 M, kcat 68 ± 2.1 s^-1, concentration(NAD+) 0.0025 M, kcat/Km(L-Tyrosine) 5.2e+04 M^-1 s^-1
  forward direction
  reverse direction; rate law Michaelis-Menten; recombinant; pH 8.6, 25 °C; Km(3-(4-Hydroxyphenyl)pyruvate) 0.00019 ± 1.6e-05 M, kcat/Km(3-(4-Hydroxyphenyl)pyruvate) 4.74e+05 M^-1 s^-1, kcat 90 ± 2.8 s^-1, concentration(NADH) 0.0001 M
  reverse direction
Lysinibacillus sphaericus: phenylalanine dehydrogenase (EC 1.4.1.20), pdh (P23307). Source: Kinetic analysis of phenylalanine dehydrogenase mutants designed for aliphatic amino acid dehydrogenase activity with guidance from homology-based modelling (PMID 14622249).
  forward direction; rate law Michaelis-Menten; pH 10.4, 25 °C; kcat/Km(L-Tyrosine) 5.23e+04 M^-1 s^-1, kcat 68 ± 2.1 s^-1, concentration(NAD+) 0.0025 M, Km(L-Tyrosine) 0.0013 ± 0.0001 M
  forward direction
  reverse direction; rate law Michaelis-Menten; pH 8.6, 25 °C; Km(3-(4-Hydroxyphenyl)pyruvate) 0.00019 ± 1.6e-05 M, kcat 90 ± 2.8 s^-1, concentration(NH3) 0.4 M, kcat/Km(3-(4-Hydroxyphenyl)pyruvate) 4.74e+05 M^-1 s^-1, concentration(NADH) 0.0001 M
  reverse direction
Lysinibacillus sphaericus: phenylalanine dehydrogenase (EC 1.4.1.20), pdh (P23307). Source: Discrimination of aliphatic substrates by a single amino acid substitution in Bacillus badius and Bacillus sphaericus phenylalanine dehydrogenases (PMID 19270409).
  forward direction
  values for mutant G124S N-terminal His6-tagged, 25.0 °C: Km(L-Tyrosine) 0.0076 M, kcat(L-Tyrosine) 0.63 s^-1, kcat/Km(L-Tyrosine) 83 M^-1 s^-1

Reaction: NAD+ + H2O + L-Tyrosine <-> NADH + H+ + NH3 + 3-(4-Hydroxyphenyl)pyruvate (SABIO-RK)